Pathway figure: The IGFBP family promotes tumor immune responses
Paper: IGFBP in tumor immunity: a novel target for cancer immunotherapy. Qingqiang Lei, et al. J Transl Med. 2026;24(NA). PMC13321898, F2
Text mining of the figure suggests these Homo sapiens genes: IGF1R, IGF1, IGF2, FTO, HMGA2, MYBBP1A, SOX9

Caption: Mechanisms of the IGFBP family promotes tumor immune responses. The IGFBP family enhances tumor immune responses through IGF-dependent and IGF-independent pathways. IGFBP-1 indirectly relieves T cell suppression by sequestering IGF-1 and inhibiting its binding to IGF-1 R on CD8+ T cells, thereby enhancing anti-tumor immune responses. By inhibiting IGF signaling, IGFBP-1 also weakens the immunosuppressive capacity of tregs, favoring anti-tumor immunity. IGFBP-3 interacts with glucose-regulated protein (GRP78), leading to the disruption of the GRP78-caspase-7 complex, thereby activating caspase-7 and further inducing tumor cell apoptosis. Sanguinarine (SAN) can promote apoptosis in tumor cells by upregulating the expression of IGFBP-3. Nicotine-derived nitrosamines (NNK), obesity-associated protein (FTO), and chromatin-structuring protein (HMGA2) promote tumor cell growth by inhibiting IGFBP3 transcription. IGFBP-4 inhibits intracellular cathepsin B (CatB) activity and cyclooxygenase 2 (COX-2) production by colocalizing with lysosome-like structures, thereby suppressing tumor cell proliferation. Activation of the transcription factor SOX9 promotes IGFBP-4 transcription, while MYB-binding protein 1A (MYBBP1A) inhibits its transcription. IGFBP-5 suppresses angiogenesis by regulating the VEGF signaling pathway and inhibits tumor vascular distribution and growth by repressing the expression of the stem cell self-renewal protein (PIWIL1). IGFBP-6 binds to endogenously produced IGF-2, preventing its interaction with IGF-1 R, thereby inhibiting tumor cell proliferation. IGFBP-7 suppresses tumor growth by inhibiting IGF signaling and angiogenesis. IGFBP-7 can act as a chemokine, specifically recruiting CD8+ T cells to tumor sites. In addition, IGFBP-7 promotes antigen presentation by dendritic cells (DCs) and inhibiting infiltration of myeloid-derived suppressor cells (MDSCs), thereby enhancing the tumor immune response
